CEP290
Organism: Homo sapiens

Complexes listed under this subunit:
1. CC2D2A-CEP290 complex: CEP290, CC2D2A [CORUM; PMID 18950740]
2. CEP290-IQCB1 complex: CEP290, IQCB1 [CORUM, ComplexPortal, hu.MAP2; PMID 28401750, 23446637, 14755292]